Organism: Homo sapiens

Regulation collected from pathway and interaction resources:
AKT1 (RAC-alpha serine/threonine-protein kinase) acts on [this gene product] [HINT, HPRD, PhosphoPoint; PMID 10983986, 11707444]
AKT2 (RAC-beta serine/threonine-protein kinase) acts on [this gene product] [HPRD, PhosphoPoint; PMID 10983986, 11707444]
Binding partners, no direction known: TNPO2 [HPRD, SPIKE; PMID 16169070]

Intercellular roles and location: intracellular

Target: TCL1B
Identifier: O95988
Protein name: T-cell leukemia/lymphoma protein 1B